7-chlorobenz(a)anthracene
Rattus norvegicus, Comparative Toxicogenomics Database, MeSH C046094

7-chlorobenz(a)anthracene results in increased expression of mRNA:
- Cyp17a1, Cyp2j4, Cyp4b1 (PMID 23358148)
- Cyp1a2 (PMID 21384493)

Interactions in context:
- CYP1A2 protein affects the susceptibility to 7-chlorobenz(a)anthracene (PMID 21384493)
